Compound: sym-Homospermidine
KEGG compound C06366
Also called: Homospermidine

Properties
- Formula: C8H21N3
- Exact mass: 159.1735
- Mol weight: 159.27

Reactions
- 2 Putrescine <=> sym-Homospermidine + Ammonia (R00018, EC 2.5.1.44)
- Putrescine + Spermidine <=> sym-Homospermidine + 1,3-Diaminopropane (R01919, EC 2.5.1.44, 2.5.1.45)
- sym-Homospermidine <=> Trachelanthamidine (R06724)
- sym-Homospermidine + Oxygen + H+ <=> N-(4-Aminobutylpyrrolinium) ion + Hydrogen peroxide + Ammonia (R13138, EC 1.4.3.27)
- sym-Homospermidine + 2 Oxygen + H2O <=> 1-Formylpyrrolizidine + 2 Hydrogen peroxide + 2 Ammonia (R13141, EC 1.4.3.27)

Pathways
- Tropane, piperidine and pyridine alkaloid biosynthesis (map00960)
- Biosynthesis of plant secondary metabolites (map01060)
- Biosynthesis of alkaloids derived from ornithine, lysine and nicotinic acid (map01064)
- Biosynthesis of secondary metabolites (map01110)

Cross-references
- CAS: 4427-76-3
- PubChem: 8602
- ChEBI: 16554
- PDB-CCD: 37Z[PDBj]
- J-GLOBAL: J13.626C
